Operon: gapC_1C_2
Species: Escherichia coli K-12 MG1655
Database: RegulonDB 14.5
Location: 1489713-1490713, reverse strand
Promoter sequences: the transcription start is the capital letter

Genes in order:
1. gapC (b4493): glyceraldehyde-3-phosphate dehydrogenase

Transcription units:
- gapC; repressed by FNR. Weak evidence, PMID 12754220.
